Organism: Homo sapiens
EC: 2.4.1.45

## Function
Catalyzes the transfer of galactose to ceramide, a key enzymatic step in the biosynthesis of galactocerebrosides, which are abundant sphingolipids of the myelin membrane of the central nervous system and peripheral nervous system.

## Reactions catalysed
Ceramide (d18:1/18:0) => Galactosylceramide (d18:1/18:0)

Enzyme or complex: 2-hydroxyacylsphingosine 1-beta-galactosyltransferase (UGT8, UniProt Q16880)